A KEGG ortholog group

[Diseases]
Type 2 diabetes mellitus (H00409)

[Functional classification]
KEGG Orthology (KO) > Brite Hierarchies > Protein families: metabolism > Peptidases and inhibitors
Peptidases and inhibitors > Cysteine peptidases > Family C2: calpain family

This ortholog is calpain-10.
KEGG ortholog K08579
Symbol: CAPN10
EC: 3.4.22.-

[Genes in model organisms]
Homo sapiens (human): CAPN10
Mus musculus (house mouse): Capn10
Rattus norvegicus (rat): Capn10
Danio rerio (zebrafish): capn10

[Cross-references]
GO: 0004198

[References]
Horikawa Y et al. Genetic variation in the gene encoding calpain-10 is associated with type 2 diabetes mellitus. Nat Genet 26:163-75 (2000) doi:10.1038/79876
